SynGO synapse annotation of Ncstn
Organism: Rattus norvegicus
Type: Gene Ontology causal activity model
Rationale: Nicastrin is a subunit of gamma secretase a heteroligomeric enzyme made up of at leat 4 membrane subunits: Presenilin 1(or Presenilin 2) associated with nicastrin, Pen-2 and Aph-1. The paper uses density centrifugation (Fig 1) and subcellular fractionation (Fig 2 and Fig 4) to show the subunits distribute with each other evidencing a functional gamma secretase. This synaptic localised gamma secretase distribute to pre, post and synaptic vesicle membranes as evidenced by well characterized synaptic markers. This is consistent with localization but not selective enrichment in the synaptic sub-compartment. 27/10/2017 Pim - The data on Golgi and Rab5-positive endosome localization is not included since no synaptic context is shown for these compartments in this figure. - Based on the known transmembrane topology of the protein, the "integral component of ... membrane" term was chosen.. Experimental description: Materials and methods: Male Sprague Dawley rats were sacrificed....

Annotated activities:
1. activity of Ncstn [cell fractionation, immunodetection assay, qualitative western immunoblotting: PMID 20126630]
   occurs in: presynaptic membrane (part of brain) [PMID 20126630]

Gene products: Ncstn